MNXR120619: 4,15-diacetylnivalenol 15-esterase

Reaction: 4,15-diacetylnivalenol (MNXM164279) + H2O (WATER) = 4-acetylnivalenol (MNXM164284) + H(+) (MNXM1) + acetate (MNXM26)
Mass and charge balanced.
EC numbers: 3.1.1

The same reaction in each source database:
- MetaCyc RXN-17054 (4,15-diacetylnivalenol 15-esterase): 4,15-diacetylnivalenol + H2O => 4-acetylnivalenol + acetate + H+
- ModelSEED rxn47386 (4,15-diacetylnivalenol 15-esterase): H2O + 4,15-diacetylnivalenol = Acetate + H+ + 4-acetylnivalenol
